Reaction: 10-deoxymethymycin,reduced ferredoxin:oxygen oxidoreductase (methymycin-forming)
KEGG reaction R06463

Equation
10-Deoxymethymycin + 2 Reduced ferredoxin + Oxygen + 2 H+ <=> Methymycin + 2 Oxidized ferredoxin + H2O

Compounds
H2O (C00001, H2O)
Oxygen (C00007, O2)
H+ (C00080, H)
Reduced ferredoxin (C00138)
Oxidized ferredoxin (C00139)
10-Deoxymethymycin (C11994, C25H43NO6)
Methymycin (C11996, C25H43NO7)

Substrate-product pairs
10-Deoxymethymycin / Methymycin (RC01526)

Pathways
Biosynthesis of 12-, 14- and 16-membered macrolides (map00522)
Metabolic pathways (map01100)
Biosynthesis of secondary metabolites (map01110)

Modules
Pikromycin/methymycin biosynthesis, methylmalonyl-CoA + malonyl-CoA => narbonolide/10-deoxymethynolide => pikromycin/methymycin (M00776)

Enzymes
pikromycin synthase (EC 1.14.15.33)

Orthologs
pikromycin synthase (pikC, CYP107L, K16006)

Comment
CYP107L1

Cross-references
RHEA: 40542
